Schematic of a tentative model for downstream regulatory networks dictated by AtWRKY75-like genes in plants
The Strawberry FaWRKY1 Transcription Factor Negatively Regulates Resistance to Colletotrichum acutatum in Fruit Upon Infection. José Javier Higuera, et al. Front Plant Sci. 2019;10:480. PMC6482226, F6

Schematic of a tentative model for downstream regulatory networks dictated by AtWRKY75-like genes in plants. The model is based on the results described for AtWRKY75 and its homologs in green tissue from species other than strawberry. Thus, the cotton GbWRKY1 (AtWRKY75-like) can activate JAZ1 expression, which interferes with the JA-mediated defense pathway and negatively regulate plant resistance to the pathogens B. cinerea and V. dahliae (). In addition, AtWRKY75 directly bind to the Isochorismate synthase1 (SID2) promoter to positively regulate its transcription and stimulate the biosynthesis of SA, which in turn seems to promote the activation of SA-mediated pathway and the generation of reactive oxygen species (ROS) and positively regulate plant resistance to P. syringae (). Also, AtWRKY75 is able to suppress catalase activity by directly repressing CAT2 transcription, which directly contributes to increase the production of ROS (). Other interactions of WRKY75 homologs, includes WHIRLY factors, as described for the cassava MeWRKY75 (). Thus, MeWRKY75 is able to activate MeWHY3 transcription and also physically interact with WHY factors to form a protein complex and mediate disease resistance to cassava bacterial blight infection (). Interestingly, WHY1 has also been associated to senescence processes in Arabidopsis (). As a result, the SA-mediated defense pathway is promoted, hence the resistance to bacteria and biotrophic fungi might increase, and the JA-mediated pathway is antagonized, increasing the susceptibility to necrotrophic pathogens. Solid arrows denote direct positive regulation of genes or pathways. “T” lines mean negative regulation. Dashed lines evidence positive correlation between plant events.
